WP4523 (SBML model, repository egonw/lipidmaps-wp-curation)
Converted automatically from a diagram. The converter did not recognize some arrows, so a reaction below may stand for an inhibition or another kind of link.

Publication: PMID 8839934, PMID 9046958

The biosynthesis of steroid hormones is a difficult process in which Cholesterol is transformed into mineralocorticoids, glucocorticoids and sex hormones via a series of hydroxylation, oxidation and reduction steps. To better understand the molecular level of sexual organ maturation in humans, the classical pathway and the alternative pathway of this process are produced. The pathways produce the main steroid hormones in humans, namely Progestogen, Corticosteroids, Androgens and Estrogens. The classical pathway is meant to produce an important steroid called Androgen, which is a synthetic steroid hormone that regulates sexual development and the maintenance of the male sex organs via binding to androgen receptors. Next to the classical pathway of androgen synthesis, alternative pathways are known, such as [https://www.wikipathways.org/index.php/Pathway:WP4524].
For more information and details about Androgens and the diseases linked with this molecular pathway, please visit Chapter 37 of the book of Blau (ISBN 3642403360 (978-3642403361)) .
We have recently expanded this pathway with information from the Glucocorticoid and Mineralocorticoid Metabolism (previously captured in WP273; overlapping content is indicated with double borders for individual datanodes; information previously missing is added with dashed borders).
Mineralocorticoid (M) and glucocorticoid (G) receptors regulate transcription; either through 11-beta-hydroxysteroid dehydrogenase influencing aldosterone specificity on epithelial M-receptors or by modulcation of AP-1- and NF-kappa-B-induced transcription through G-receptors. Specifically for the first case, aldosterone resistance in an autosomal form (aka pseudohypoaldosteronism) is linked to loss-of-function in epithelical Na-channel subunits [http://www.annualreviews.org/doi/abs/10.1146/annurev.med.48.1.231].
[DataNode:aa2dc] Unknown attribute of node. Key: org.pathvisio.DoubleLineProperty; value: Double [DataNode:b0754] Unknown attribute of node. Key: org.pathvisio.DoubleLineProperty; value: Double [DataNode:b5b07] Unknown attribute of node. Key: org.pathvisio.DoubleLineProperty; value: Double [DataNode:b6cb0] Unknown attribute of node. Key: org.pathvisio.DoubleLineProperty; value: Double [DataNode:b8f6e] Unknown attribute of node. Key: org.pathvisio.DoubleLineProperty; value: Double [DataNode:bb620] Unknown attribute of node. Key: org.pathvisio.DoubleLineProperty; value: Double [DataNode:c7413] Unknown attribute of node. Key: org.pathvisio.DoubleLineProperty; value: Double [DataNode:c798c] Unknown attribute of node. Key: org.pathvisio.DoubleLineProperty; value: Double [DataNode:ce91d] Unknown attribute of node. Key: org.pathvisio.DoubleLineProperty; value: Double [DataNode:d4ecc] Unknown attribute of node. Key: org.pathvisio.DoubleLineProperty; value: Double [DataNode:d9a28] Unknown attribute of node. Key: org.pathvisio.DoubleLineProperty; value: Double [DataNode:ed90c] Unknown attribute of node. Key: org.pathvisio.DoubleLineProperty; value: Double [DataNode:f61fe] Unknown attribute of node. Key: org.pathvisio.DoubleLineProperty; value: Double [DataNode:f650a] Unknown attribute of node. Key: org.pathvisio.DoubleLineProperty; value: Double [DataNode:f980f] Unknown attribute of node. Key: org.pathvisio.DoubleLineProperty; value: Double [DataNode:ff573] Unknown attribute of node. Key: org.pathvisio.DoubleLineProperty; value: Double [LINE:id9b751809] Invalid interaction type. [LINE:id443b35e7] Invalid interaction type. [LINE:a6c77] Invalid interaction type. [STIMULATION:id6d9744e8] Invalid interaction type. [STIMULATION:ida693b3df] Invalid interaction type. [STIMULATION:idedb91888] Invalid interaction type. [STIMULATION:id793bfeb3] Invalid interaction type. [LINE:e7971] Invalid interaction type. [STIMULATION:id6dfb5aa5] Invalid interaction type. [ARROW:c63c2] Invalid interaction type "ARROW" as an output from reaction. [ARROW:d7aed] Invalid interaction type "ARROW" as an output from reaction. [ARROW:bf5dd] Invalid interaction type "ARROW" as an output from reaction. [ARROW:ddf14] Invalid interaction type "ARROW" as an output from reaction. [ARROW:ce25f] Invalid interaction type "ARROW" as an output from reaction. [ARROW:cce0b] Invalid interaction type "ARROW" as an output from reaction. [ARROW:f5175] Invalid interaction type "ARROW" as an output from reaction. [ARROW:caf04] Invalid interaction type "ARROW" as an output from reaction. [ARROW:af923] Invalid interaction type "ARROW" as an output from reaction. [ARROW:b9820] Invalid interaction type "ARROW" as an output from reaction. [ARROW:a7687] Invalid interaction type "ARROW" as an output from reaction. [ARROW:e892d] Invalid interaction type "ARROW" as an output from reaction. [ARROW:abc37] Invalid interaction type "ARROW" as an output from reaction. [ARROW:a95f9] Invalid interaction type "ARROW" as an output from reaction. [Label:d96a9] Label cannot be part of reaction. Tranforming to Unknown [Label:ed238] Label cannot be part of reaction. Tranforming to Unknown [Label:fee36] Label cannot be part of reaction. Tranforming to Unknown [Label:b251f] Label cannot be part of reaction. Tranforming to Unknown [Label:f667a] Label cannot be part of reaction. Tranforming to Unknown [Label:d998f] Label cannot be part of reaction. Tranforming to Unknown [Label:c1aa1] Label cannot be part of reaction. Tranforming to Unknown [Label:db8e2] Label cannot be part of reaction. Tranforming to Unknown [Label:cc1ec] Label cannot be part of reaction. Tranforming to Unknown [Label:e4a7b] Label cannot be part of reaction. Tranforming to Unknown [Label:d99f0] Label cannot be part of reaction. Tranforming to Unknown [Label:aade3] Label cannot be part of reaction. Tranforming to Unknown [Label:fc009] Label cannot be part of reaction. Tranforming to Unknown [Label:fe487] Label cannot be part of reaction. Tranforming to Unknown [Label:e995c] Label cannot be part of reaction. Tranforming to Unknown [Label:dac7f] Label cannot be part of reaction. Tranforming to Unknown [UnknownPositiveInfluenceReaction:d4c61] Reaction should contain only one reactant and one product. [UnknownPositiveInfluenceReaction:idbc65fc0e] Reaction should contain only one reactant and one product. [UnknownPositiveInfluenceReaction:id7e514711] Reaction should contain only one reactant and one product. [BiopaxReference:b0e] Publication type is not supported.


Species
- HSD3B1: symbol species_0; initial 0; GeneID 3283
- 11beta-HSD2: symbol species_1; initial 0; Ensembl ENSG00000176387
- Glucuronides: symbol species_2; initial 0; CHEBI:26763
- Aldosterone: symbol species_3; initial 0; CHEBI:27584
- Cortisone: symbol species_4; initial 0; CHEBI:16962
- 3a-OH-5b-Pregnane-20-one: symbol species_5; initial 0; PubChem 24779614
- Androgen Synthesis
 and Metabolism: symbol species_6; initial 0
- Cholesterol side-chain cleavage deficiency: symbol species_7; initial 0; OMIM:613743
- Urocortisol: symbol species_8; initial 0; PubChem 5864. AKA Tetrahydrocortisol
- Corticosterone methyl 
oxidase deficiency: symbol species_9; initial 0; OMIM:124080
- CYP11B2: symbol species_10; initial 0; GeneID 1585
- 11-Deoxycortisol: symbol species_11; initial 0; CHEBI:28324
- P450c17: symbol species_12; initial 0; Ensembl ENSG00000148795
- (11)-Deoxycorticosterone: symbol species_13; initial 0; CHEBI:16973
- 5-alpha-reductase type II deficiency: symbol species_14; initial 0; OMIM:264600
- 17-beta-HSD3: symbol species_15; initial 0; Ensembl ENSG00000130948
- 3a,11b,21-Trihydroxy-20-
Oxo-5b-Pregnan-18-al: symbol species_16; initial 0; PubChem 44263346
- Progesterone: symbol species_17; initial 0; CHEBI:17026
- 17-hydroxyprogesterone: symbol species_18; initial 0; CHEBI:17252
- 11beta-HSD1: symbol species_19; initial 0; Ensembl ENSG00000117594. Reference study in mice [PMID:9405715]
- c58ea: symbol species_20; initial 0
- Steroid Hormone Signaling: symbol species_21; initial 0
- POR: symbol species_22; initial 0; UniProt P16435 POR
- 3-beta-HSD 
type II deficiency: symbol species_23; initial 0; OMIM:201810
- Androstenedione: symbol species_24; initial 0; CHEBI:16422
- CYP11A1: symbol species_25; initial 0; GeneID 1583
- Testosterone: symbol species_26; initial 0; CHEBI:17347
- 17-Alpha-hydroxylase / 17-lyase deficiency: symbol species_27; initial 0; OMIM:202110
- (R)20-hydroxy-
steroid Dh: symbol species_28; initial 0; EC 1.1.1.53. 1.1.1.53, similiar SP:2BHD STREX
- 11-beta-hydroxylase type I deficiency: symbol species_29; initial 0; OMIM:202010
- Aromatase deficiency: symbol species_30; initial 0; OMIM:613546
- 3-beta-HSD: symbol species_31; initial 0; Ensembl ENSG00000203859
- 3a-Hydroxy-
steroid Dh: symbol species_32; initial 0; EC 1.1.1.50. SPs:DIDH RAT
- P450c17: symbol species_33; initial 0; Ensembl ENSG00000148795
- bdaf6: symbol species_34; initial 0
- Corticosterone: symbol species_35; initial 0; CHEBI:16827
- Pregnenolone: symbol species_36; initial 0; CHEBI:16581
- HSD3B1: symbol species_37; initial 0; GeneID 3283
- Cytochrome b5: symbol species_38; initial 0; UniProt J3KNC7
- 3-beta-HSD type II deficiency: symbol species_39; initial 0; OMIM:201810
- DHEA: symbol species_40; initial 0; CHEBI:28689
- 11b,17a 21-Trihydroxy-5b
Pregnane 3,20-dione: symbol species_41; initial 0; cas 1482-50-4. AKA 11-BETA,17-ALPHA,21-TRIHYDROXY-5-BETA-PREGNANE-3,20-DIONE
- 21-Hydroxylase deficiency: symbol species_42; initial 0; OMIM:201910
- Corticosterone 
Methyl Oxidase: symbol species_43; initial 0; Ensembl ENSG00000179142
- Dihydrotestosterone: symbol species_44; initial 0; CHEBI:16330
- 17a,21-Dihydroxy-5b-17a,21-Dihydroxy
-5b-Pregnane-3,11,20-trione: symbol species_45; initial 0; PubChem 65554. aka 4,5beta-Dihydrocortisone
- 3B-OH-delta-
Steroid Dh: symbol species_46; initial 0; EC 1.1.1.145
- Urocortisone: symbol species_47; initial 0; PubChem 5754
- STAR: symbol species_48; initial 0; Ensembl ENSG00000147465
- Apparent mineralocorticoid excess: symbol species_49; initial 0; OMIM:218030
- Cortisol: symbol species_50; initial 0
- 17-hydroxypregnenolone: symbol species_51; initial 0; CHEBI:28750
- NADP+: symbol species_52; initial 0; CHEBI:58349
- Cortisone reductase deficiency: symbol species_53; initial 0; OMIM:218030
- P450 oxidoreductase deficiency: symbol species_54; initial 0; OMIM:613571
- Cholesterol: symbol species_55; initial 0; CHEBI:16113
- Lipoid adrenal hyperplasia: symbol species_56; initial 0; OMIM:201710
- 17-beta-HSD deficiency: symbol species_57; initial 0; OMIM:264300?search=264300
- a87fe: symbol species_58; initial 0
- 3-beta-
HSD: symbol species_59; initial 0; Ensembl ENSG00000203859
- Cholesterol 
Biosynthesis: symbol species_60; initial 0
- Pregnanediol: symbol species_61; initial 0; cas 80-92-2
- HSD3B2: symbol species_62; initial 0; GeneID 3284
- P450c21: symbol species_63; initial 0; Ensembl ENSG00000231852
- 11b, 21-Dihydroxy-3,20-
5b-Pregnan-18-al: symbol species_64; initial 0; PubChem 44263338
- NADPH: symbol species_65; initial 0; CHEBI:57783
- Cortisone 
beta-reductase: symbol species_66; initial 0; EC 1.3.1.3. 1.3.1.3
- P450c11: symbol species_67; initial 0; Ensembl ENSG00000160882
- ba05f: symbol species_68; initial 0
- 5b-Pregnane-3,20-dione: symbol species_69; initial 0; PubChem 92745
- Oestrogen resistance: symbol species_70; initial 0; OMIM:615363
- Oestradiol: symbol species_71; initial 0; CHEBI:16469
- Progesterone resistance: symbol species_72; initial 0; OMIM:264080
- Corticosterone 
18-Monooxy: symbol species_73; initial 0; EC 1.14.15.5. EC number: 1.14.15.5
- 20b-Hydroxy-
steroid Dh: symbol species_74; initial 0; EC 1.1.1.53. 1.1.1.53, similiar SP:2BHD STREX
- Cortolone: symbol species_75; initial 0; cas 516-42-7
- P450c17: symbol species_76; initial 0; Ensembl ENSG00000148795
- P450Aro: symbol species_77; initial 0; Ensembl ENSG00000137869
- 18-hydroxycorticosterone: symbol species_78; initial 0; CHEBI:16485
- H6PD: symbol species_79; initial 0; Ensembl ENSG00000049239. This enzyme produces NADPH which is neccessary for 11beta-HSD1 to convert cortisone into cortisol. Type your comment here
- 5-alpha-Reductase2: symbol species_80; initial 0; Ensembl ENSG00000277893
- P450scc: symbol species_81; initial 0; Ensembl ENSG00000140459. also known as CYP11A1 Type your comment here
- 3-Oxo-5b-
Steroid Dh: symbol species_82; initial 0; UniProt 3O5B

Reactions
1. id443b35e7: 17-hydroxypregnenolone <=> Androgen Synthesis
 and Metabolism
2. idedb91888: POR => P450c17 (species_33)
3. idd78e11ba (biochemical reaction): Pregnenolone => 17-hydroxypregnenolone
   catalyst: P450c17 (species_12)
   rhea 50237
4. fcc6a (catalysis): STAR => Lipoid adrenal hyperplasia
5. id6ff5899a (biochemical reaction): NADP+ => NADPH
   catalyst: H6PD
6. e7971: Progesterone <=> Steroid Hormone Signaling
7. id6c5646af (biochemical reaction): 17-hydroxypregnenolone => 17-hydroxyprogesterone + 3-beta-HSD type II deficiency
   catalysts: 3-beta-
HSD, bdaf6
   rhea 24077
8. a6c77: 17-hydroxyprogesterone <=> Androgen Synthesis
 and Metabolism
9. id4f0e47d2 (biochemical reaction): Cortisone => 17a,21-Dihydroxy-5b-17a,21-Dihydroxy
-5b-Pregnane-3,11,20-trione
   catalyst: Cortisone 
beta-reductase
10. a712b (catalysis): P450c21 => 21-Hydroxylase deficiency
11. id7e514711: Progesterone => 5b-Pregnane-3,20-dione
   catalyst: 3-Oxo-5b-
Steroid Dh
12. cb0a0 (biochemical reaction): Urocortisol => Cortisol
   catalyst: (R)20-hydroxy-
steroid Dh
13. d4c61: Cortisol => 11b,17a 21-Trihydroxy-5b
Pregnane 3,20-dione
   catalyst: Cortisone 
beta-reductase
14. dfc7f (catalysis): POR => P450 oxidoreductase deficiency
15. id75cc7654 (catalysis): Oestradiol => Oestrogen resistance
16. f37b8 (catalysis): Cortisol => Glucuronides
17. idf7ba2d00 (biochemical reaction): Cortisol => Cortisone + Apparent mineralocorticoid excess
   catalyst: 11beta-HSD2
   rhea 53117, PMID 12788846
18. idf478372c (biochemical reaction): Cortisone + NADPH => Cortisol + Cortisone reductase deficiency
   catalyst: 11beta-HSD1
   rhea 11390, PMID 9405715
   Reference study in mice [PMID:9405715]
19. id9f130f49 (biochemical reaction): (11)-Deoxycorticosterone => Corticosterone + 11-beta-hydroxylase type I deficiency
   catalysts: CYP11B2, P450c11
   rhea 15630, PMID 13211659
20. id2a64001c (biochemical reaction): 3a-OH-5b-Pregnane-20-one => Pregnanediol
   catalyst: 20b-Hydroxy-
steroid Dh
21. id4f45c808 (biochemical reaction): 17-hydroxyprogesterone => 11-Deoxycortisol
   catalyst: P450c21
22. ida693b3df: POR => P450c17 (species_76)
23. id6d9744e8: POR => P450c17 (species_12)
24. idb880c49 (biochemical reaction): Corticosterone => 18-hydroxycorticosterone + Corticosterone methyl 
oxidase deficiency
   catalysts: Corticosterone 
Methyl Oxidase, Corticosterone 
18-Monooxy
   rhea 11873, PMID 1594605
25. dd781 (catalysis): Cortolone => Glucuronides
26. id408f3c79 (catalysis): Progesterone => Progesterone resistance
27. id9b751809: Cholesterol 
Biosynthesis <=> Cholesterol
28. id76eef3b9 (biochemical reaction): Androstenedione => Testosterone + 17-beta-HSD deficiency
   catalyst: 17-beta-HSD3
   rhea 14983, PMID 16216911
29. e6ebf (catalysis): POR => P450 oxidoreductase deficiency
30. e716b (catalysis): 3a,11b,21-Trihydroxy-20-
Oxo-5b-Pregnan-18-al => Glucuronides
31. id14a2d5cb (catalysis): Pregnanediol => Glucuronides
32. idad8045a6 (biochemical reaction): Cholesterol => Pregnenolone + Cholesterol side-chain cleavage deficiency + Lipoid adrenal hyperplasia
   catalysts: a87fe, CYP11A1
   rhea 35740, PMID 21636783
33. c944f (biochemical reaction): 11b, 21-Dihydroxy-3,20-
5b-Pregnan-18-al => 3a,11b,21-Trihydroxy-20-
Oxo-5b-Pregnan-18-al
   catalyst: 3a-Hydroxy-
steroid Dh
34. id637bafd1 (biochemical reaction): Testosterone => Oestradiol + Aromatase deficiency
   catalyst: P450Aro
   rhea 38192, PMID 19129847
35. fcb11 (biochemical reaction): 5b-Pregnane-3,20-dione => 3a-OH-5b-Pregnane-20-one
   catalyst: 3a-Hydroxy-
steroid Dh
36. id6dfb5aa5: H6PD => 11beta-HSD1
37. id793bfeb3: POR => P450c21
38. d912b (catalysis): P450c17 (species_12) => 17-Alpha-hydroxylase / 17-lyase deficiency
39. a5d22 (catalysis): POR => P450 oxidoreductase deficiency
40. c64cf (biochemical reaction): 17a,21-Dihydroxy-5b-17a,21-Dihydroxy
-5b-Pregnane-3,11,20-trione => Urocortisone
   catalyst: 3a-Hydroxy-
steroid Dh
41. a895f (catalysis): Urocortisol => Glucuronides
42. ed696 (catalysis): Urocortisone => Glucuronides
43. ce0c7 (biochemical reaction): Urocortisone => Cortolone
   catalyst: (R)20-hydroxy-
steroid Dh
44. iddb51756e (biochemical reaction): Pregnenolone => Progesterone + 3-beta-HSD 
type II deficiency
   catalysts: 3-beta-HSD, ba05f
   rhea 24077, PMID 25322271
45. id65d57b6c (biochemical reaction): 17-hydroxyprogesterone => 17-hydroxypregnenolone
   catalyst: bdaf6
46. id76fd2d3d (biochemical reaction): 11b,17a 21-Trihydroxy-5b
Pregnane 3,20-dione => Urocortisol
   catalyst: 3a-Hydroxy-
steroid Dh
47. fdacc (catalysis): P450c17 (species_76) => 17-Alpha-hydroxylase / 17-lyase deficiency
48. ide4e50ef4 (biochemical reaction): Progesterone => 17-hydroxyprogesterone
   catalyst: P450c17 (species_12)
   rhea 46309
49. id69a11954 (biochemical reaction): 18-hydroxycorticosterone => Aldosterone + Corticosterone methyl 
oxidase deficiency
   catalyst: Corticosterone 
Methyl Oxidase
   rhea 50794, PMID 1594605
50. id3ce16c65 (biochemical reaction): 11-Deoxycortisol => Cortisol + 11-beta-hydroxylase type I deficiency
   catalysts: P450c11, CYP11B2
   rhea 15630, PMID 13211659
51. idd3f3507c (biochemical reaction): Progesterone => (11)-Deoxycorticosterone
   catalyst: P450c21
52. id899b1e3c (biochemical reaction): Aldosterone => 11b, 21-Dihydroxy-3,20-
5b-Pregnan-18-al
   catalyst: 3-Oxo-5b-
Steroid Dh
53. id72757710 (biochemical reaction): Testosterone => Dihydrotestosterone + 5-alpha-reductase type II deficiency
   catalyst: 5-alpha-Reductase2
   rhea 54385, PMID 10898110
54. idbc65fc0e: 17-hydroxyprogesterone => Androstenedione
   catalyst: P450c17 (species_76)
   rhea 14754
55. ide5c0d2f2 (biochemical reaction): DHEA => Androstenedione + 3-beta-HSD type II deficiency
   catalyst: 3-beta-HSD
56. idacecac07 (biochemical reaction): 17-hydroxypregnenolone => DHEA
   catalyst: c58ea
   rhea 50245